# SCIMP-SYK-TLR4 complex

Organism: Homo sapiens
Source: CORUM
Cell line: macrophage cell line (THP1), LPS-stimulated
Purification: anti tag coimmunoprecipitation; pull down
Reference: PMID 35337798

The transmembrane adapter SCIMP serves as a scaffold for recruiting SYK to the immune receptor TLR4 to drive proinflammatory cytokine secretion.

Subunits (3):
- TLR4 (toll like receptor 4): Toll-like receptor 4
- SYK (spleen associated tyrosine kinase): Tyrosine-protein kinase SYK
- SCIMP (SLP adaptor and CSK interacting membrane protein): SLP adapter and CSK-interacting membrane protein

Functions: positive regulation of cytokine production; pattern recognition receptor signaling pathway; inflammatory response; immune response; response to lipopolysaccharide; regulation of toll-like receptor 4 signaling pathway
